Stmn1: innate immunity interactions
Curated in InnateDB. Organism: Mus musculus.

Complex of 291 interactors (physical association; G3bp1 rna, Mug1 rna, Sepsecs rna, Kif24 rna, Rtn3 rna, Tmem210 rna, Bpifb5 rna, Bcas1 rna, Mamld1 rna, 4933411K16Rik rna, Mfge8 rna, Tead3 rna, Cope rna, P4htm rna, Dnttip1 rna, Rab11fip2 rna, Dnajc10 rna, Src rna, Fbxo28 rna, Fstl4 rna, Mrpl15 rna, Zc3h10 rna, Mob3b rna, Mt4 rna, Bdkrb1 rna, Hmox1 rna, 6030452D12Rik rna, Ubr3 rna, Ikbke rna, Ctnna1 rna, Dcaf7 rna, Kndc1 rna, Camk1g rna, Dcaf5 rna, Hira rna, Ranbp2 rna, Kpnb1 rna, Mink1 rna, BC025446 rna, 1700019G17Rik rna, Ddx17 rna, Taar9 rna, Pgf rna, Mapk8ip2 rna, Rps2 rna, Slc25a4 rna, Chid1 rna, Slc25a1 rna, Pycrl rna, Tmprss3 rna, Gm6460 rna, Draxin rna, Tnxb rna, Fus rna, Rangap1 rna, Stk17b rna, Gtpbp6 rna, Fgfr4 rna, Miox rna, 2310061C15Rik rna, Tnrc6c rna, Nlrc5 rna, Epn1 rna, Dlst rna, Neu1 rna, Asb13 rna, Rere rna, Luc7l2 rna, Srsf1 rna, Ccnc rna, Ebf4 rna, Chd4 rna, Mknk2 rna, Hadh rna, Scarf2 rna, 2310036O22Rik rna, Acsf2 rna, Cxcr4 rna, Ddi2 rna, Mtch2 rna, Zfp692 rna, Ifngr2 rna, March6 rna, Rundc3a rna, Snhg3 rna, Kpna2 rna, Sox15 rna, BC005537 rna, Hdac10 rna, Pcsk7 rna, Npm3 rna, Pfkl rna, Gabarap rna, Serpina10 rna, Ddx51 rna, Sdk2 rna, Csnk1g2 rna, Pi4ka rna, Rnf115 rna, Sumo3 rna, Gnpat rna, Masp2 rna, Tbrg4 rna, Vamp2 rna, Sdf2l1 rna, Alg9 rna, Cth rna, Parvg rna, Tssk5 rna, Sh3rf1 rna, Zranb2 rna, Sec24c rna, Recql5 rna, Psmd6 rna, Parl rna, Rsl24d1 rna, Rnf5 rna, Mdn1 rna, Rab4b rna, Rexo1 rna, Thumpd3 rna, Atp13a2 rna, Pou2af1 rna, Timm23 rna, Chd3 rna, Tmbim6 rna, Ifrd2 rna, Srsf5 rna, Gnas rna, Smg5 rna, Hnrnpab rna, Mal rna, Pex19 rna, Srpr rna, Rnf4 rna, Olfr1163 rna, Traf2 rna, Bap1 rna, Aspa rna, Shisa5 rna, Acaca rna, Ddx50 rna, Olfr684 rna, Rbx1 rna, Coq6 rna, Dtnb rna, Eif4g1 rna, Morc2a rna, Opn5 rna, Anapc2 rna, Lrrc33 rna, Rabggtb rna, Pdia6 rna, Tcf3 rna, Glt8d1 rna, Wdr61 rna, Inhbb rna, Adnp2 rna, Ilf3 rna, Ubp1 rna, Ranbp3 rna, R3hdm1 rna, Mcm7 rna, Xrn2 rna, Hiat1 rna, Mcm4 rna, Pa2g4 rna, P2rx4 rna, Dand5 rna, Slc29a1 rna, Elovl1 rna, Ccna2 rna, Rbm38 rna, Dtymk rna, Appbp2 rna, ORF61 rna, Mef2d rna, Mkrn1 rna, Tkt rna, Ddx49 rna, Dgkz rna, Amy1 rna, Nat10 rna, Ankzf1 rna, Cabin1 rna, Ptp4a2 rna, Lactb2 rna, Pml rna, Imp3 rna, Polr2d rna, Bst2 rna, Emd rna, 2010204K13Rik rna, D4Wsu53e rna, Lrrc71 rna, Rcl1 rna, Arhgap23 rna, Ahcy rna, Bhlhe40 rna, Cyb5r1 rna, Bag3 rna, Ivns1abp rna, Lphn1 rna, Ak2 rna, Spcs3 rna, Tug1 rna, Nedd8 rna, B4galt1 rna, Pitpnm2 rna, 2410001C21Rik rna, Actc1 rna, Rasal1 rna, Rnf123 rna, TDPOZ1 rna, 1300001I01Rik rna, Xrcc6bp1 rna, Rer1 rna, Cyb5b rna, Pcnp rna, Stmn1 rna, Nup62 rna, Gna11 rna, Ncapd2 rna, Dpp7 rna, Vipas39 rna, Arfgap1 rna, Cd72 rna, Mll2 rna, Klhdc2 rna, Mll3 rna, Rmnd1 rna, 2810008D09Rik rna, Wdr77 rna, Slc35c2 rna, Tlk2 rna, Pdcd6 rna, Irf3 rna, Rgl2 rna, Rrnad1 rna, Clk1 rna, BC005624 rna, Zcchc17 rna, Fermt3 rna, Dync1li1 rna, Ing4 rna, Ace rna, Mettl22 rna, Tef rna, Dnaja3 rna, Pafah1b3 rna, Pdcd11 rna, Atp2a1 rna, Sall1 rna, Ctsa rna, Atg4d rna, Rbm6 rna, Slc25a12 rna, Psmb7 rna, Dctn2 rna, Ino80 rna, Chtop rna, Fbxl3 rna, Bmi1 rna, Csnk1d rna, Arl1 rna, Clcn4-2 rna, Tuba3a rna, Oxct1 rna, Trim25 rna, Tbc1d23 rna, Pnp rna, Mbtd1 rna, Trim11 rna, Akt3 rna, Kif1c rna, Prpsap1 rna, Smap2 rna, Larp1 rna, Olfr456 rna, Supt4h1 rna, Spata2 rna, Uhrf1bp1l rna, Sae1 rna). rna immunoprecipitation, B cell, spleen, PMID 23553835
Tal1 interacts with Stmn1 (physical association; Stmn1 dna). chromatin immunoprecipitation assay, hematopoietic progenitor cell, hematopoietic cell line, PMID 19346495